Nlrc4: innate immunity interactions
Curated in InnateDB. Organism: Mus musculus.

Sqstm1 physically associates with Nlrc4 (physical association). coimmunoprecipitation, fibroblast, adipose tissue, PMID 24374573